MNXR171287: reaction in the MetaNetX namespace

Reaction: 2 monodehydro-L-ascorbate radical + an N-acyl-(2S)-hydroxyglycine + H2O = 2 L-ascorbate + O2 + an N-acylglycine
Not balanced or not checked.

The same reaction in each source database:
- Rhea 59296: an N-acylglycine + 2 L-ascorbate + O2 = an N-acyl-(2S)-hydroxyglycine + 2 monodehydro-L-ascorbate radical + H2O
